Pathway: GMP biosynthesis
Organism: Chromobacterium violaceum (strain ATCC 12472 / DSM 30191 / JCM 1249 / CCUG 213 / NBRC 12614 / NCIMB 9131 / NCTC 9757 / MK)

Class: Purine metabolism

Sub-pathway: GMP from XMP (L-Gln route)
Step 1 of 1: GMP synthase [glutamine-hydrolyzing], gene guaA (CV_3465), UniProt Q7NSG1, EC 6.3.5.2
  XMP + L-glutamine + ATP + H2O = GMP + L-glutamate + AMP + diphosphate + 2 H(+) [RHEA:11680]
  Function: Catalyzes the synthesis of GMP from XMP.
  Evidence for the pathway: by sequence model
